Type: phenotype
Organism: Homo sapiens

Targets:
[this phenotype] up-regulates Protein_aggregates (phenotype) (indirect). PMID 32218723

Regulator: Autophagy
Identifier: SIGNOR-PH31